PPRC1 (Homo sapiens): relations recorded in Comparative Toxicogenomics Database
This database curates links between chemicals and genes. Its gene-to-gene pairs are inferred by rule, often only because both genes are linked to the same chemical, so the cited papers may not show a direct effect.

PPRC1 has its expression controlled by PIK3CA [PMID 20453058]; PPARA [PMID 19710929].
PPRC1 has its state changed by ADIPOQ [PMID 19081562, 23665804, 29389661, 32088792]; AKR1C3 [PMID 19010312, 20036328, 23665804, 29389661, 32088792]; BMP15 [PMID 22366471, 23665804, 29389661, 32088792]; BMP2 [PMID 23313114, 23665804, 29389661, 32088792]; CGA [PMID 19501113, 20378682, 22451503, 23665804, 29389661, 32088792]; CGB3 [PMID 8263139, 18191855, 19368227, 20130263, 22429990, 22461451 and 4 more]; CGB5 [PMID 8263139, 18191855, 19368227, 20130263, 22429990, 22461451 and 4 more]; CGB8 [PMID 8263139, 18191855, 19368227, 20130263, 22429990, 22461451 and 4 more]; COMT [PMID 15288375, 23665804, 29389661, 32088792]; CYP19A1 [PMID 9435150, 16024248, 16030167, 16054388, 16569475, 21259292 and 6 more]; CYP1A1 [PMID 23665804, 29389661, 31374317, 32088792]; CYP2C19 [PMID 9714305, 23665804, 29389661, 32088792]; ESR1 [PMID 16061840, 23665804, 29389661, 32088792]; ESRRA [PMID 20351196, 23665804, 29389661, 32088792]; FGF8 [PMID 23665804, 29389661, 32088792]; FGF9 [PMID 22798350, 23665804, 29389661, 32088792]; FSHB [PMID 8263139, 17028438, 18535249, 19081562, 19501113, 22067323 and 14 more]; GDF9 [PMID 22366471, 23665804, 29389661, 32088792]; HSD17B1 [PMID 16054388, 18855374, 23665804, 29389661, 32088792]; HSD17B12 [PMID 16166196, 17280614, 17641292, 23665804, 29389661, 32088792]; HSD17B2 [PMID 16054388, 23665804, 29389661, 32088792]; HSD17B4 [PMID 16054388, 23665804, 29389661, 32088792]; HSD17B7 [PMID 16054388, 23665804, 29389661, 32088792]; IGF1 [PMID 17656051, 19081562, 21239528, 21315524, 22798350, 23152920 and 4 more]; IGF2 [PMID 23665804, 24055520, 29389661, 32088792].
PPRC1 has its state changed by LHB [PMID 8263139, 19394185, 23433069, 23665804, 29389661, 32088792]; NAMPT [PMID 23315983, 23665804, 29389661, 32088792]; PRL [PMID 2943108, 12650681, 23665804, 29389661, 32088792]; SLC10A1 [PMID 27129696, 32209977]; SULT1E1 [PMID 23665804, 29389661, 32088792]; TGFB1 [PMID 18635743, 23665804, 29389661, 32088792]; TNF [PMID 16030167, 23665804, 29389661, 32088792].
PPRC1 is affected by (-)-epigallocatechin 3-gallate [PMID 22079256]; 1-naphthyl isothiocyanate [PMID 27344345]; 17beta-estradiol [PMID 23665804, 29389661, 31614463, 32088792]; 17beta-hydroxy-17-methylestra-4,9,11-trien-3-one [PMID 28751236]; 2-methylcholine [PMID 21179406]; 2-palmitoylglycerol [PMID 37199045]; 4,4'-sulfonyldiphenol [PMID 29389661]; Arsenic Trioxide [PMID 25555879]; L-ascorbic acid [PMID 25555879]; Lactic Acid [PMID 30851411]; N(alpha)-methyl-L-tryptophan [PMID 31054353]; acrylamide [PMID 32763439]; aflatoxin B1 [PMID 20106945, 22100608]; all-trans-retinoic acid [PMID 23724009, 33167477]; alpha phellandrene [PMID 25075043]; benzo[a]pyrene diol epoxide I [PMID 20382639]; bisphenol A [PMID 28751236, 29389661]; caffeine [PMID 35688186]; chloropicrin [PMID 26352163]; cisplatin [PMID 27392435, 27594783]; cobalt dichloride [PMID 19320972]; cyclosporin A [PMID 20106945, 25562108, 27989131]; cyproterone acetate [PMID 28751236]; dicrotophos [PMID 28302478]; disodium selenite [PMID 18175754].
PPRC1 is affected by ethyl methanesulfonate [PMID 23649840]; fluorescein 5-isothiocyanate; formaldehyde [PMID 20655997, 23649840]; hexachlorocyclohexane [PMID 23777605]; hydrogen peroxide [PMID 20044591]; menadione [PMID 20044591]; methyl methanesulfonate [PMID 23649840]; nickel atom [PMID 24768652, 25583101]; oxaloacetic acid [PMID 26811028]; paracetamol [PMID 21420995, 33387578]; perfluorononanoic acid [PMID 32588087]; phenobarbital [PMID 19159669]; pirinixic acid [PMID 19710929]; potassium chromate [PMID 22079256]; ribonucleotide; silicon dioxide [PMID 25895662]; sodium arsenite [PMID 20371982, 20883709]; tert-butyl hydroperoxide [PMID 15336504]; trichostatin A [PMID 28542535]; urethane [PMID 28818685]; valproic acid [PMID 25979313, 29154799].
PPRC1 is in a complex with AR; ESR1.